One subsystem of Imam2013 - Metabolic network in Rhodobacter sphaeroides (iRsp1140) (BioModels MODEL1304240000), a genome-scale metabolic model of Cereibacter sphaeroides: 11 reactions and 21 genes.

- meso-Tartaricacid + NAD ⇌ 2-Hydroxy-3-oxosuccinate + NADH + H in the cytosol. isocitrate/isopropylmalate dehydrogenase / tartrate dehydrogenase, encoded by RSP_3389 or RSP_3388 or RSP_4031.
- (R,R)-Tartaricacid + NAD ⇌ 2-Hydroxy-3-oxosuccinate + NADH + H in the cytosol. isocitrate/isopropylmalate dehydrogenase / tartrate dehydrogenase, encoded by RSP_3389 or RSP_3388 or RSP_4031.
- (R)-Malate + NAD → Pyruvate + CO2 + NADH in the cytosol. isocitrate/isopropylmalate dehydrogenase / tartrate dehydrogenase, encoded by RSP_3389 or RSP_3388.
- Glycolate + Oxygen → Glyoxylate + H2O2 in the cytosol. glycolate oxidase, encoded by RSP_1018 and RSP_1019 and RSP_1020.
- Glycolate + NADP ⇌ Glyoxylate + NADPH + H in the cytosol. 2-hydroxyacid dehydrogenase, encoded by RSP_3442.
- 3-Oxalomalate ⇌ Oxaloacetate + Glyoxylate in the cytosol. 3-oxalomalate glyoxylate-lyase (oxaloacetate-forming), encoded by ?.
- D-Glycerate + NAD ⇌ Hydroxypyruvate + NADH + H in the cytosol. putative hydroxypyruvate reductase/glycerate kinase, encoded by RSP_3071 or RSP_3442.
- (R,R)-Tartaricacid → Oxaloacetate + H2O in the cytosol. fumarase, encoded by RSP_3146 and RSP_3145.
- Formate + NAD → CO2 + NADH in the cytosol. formate dehydrogenase, encoded by (RSP_1078 and RSP_1079 and RSP_1080 and RSP_1082) or (RSP_1078 and RSP_1079 and RSP_1082 and RSP_1821).
- 5,10-Methylenetetrahydrofolate + NADP ⇌ 5,10-Methenyltetrahydrofolate + NADPH in the cytosol. bifunctional 5,10-methylene-tetrahydrofolate dehydrogenase/5,10-methylene-tetrahydrofolate cyclohydrolase, encoded by RSP_0661.
- D-Glycerate + NAD ⇌ 2-Hydroxy-3-oxopropanoate + NADH + H in the cytosol. (R)-Glycerate:NAD+ oxidoreductase, encoded by RSP_0154 or RSP_3171 or RSP_2846 or RSP_2196.

Genes: RSP_3389, RSP_3388, RSP_4031, RSP_1018, RSP_1019, RSP_1020, RSP_3071, RSP_3442, RSP_3146, RSP_3145, RSP_1078, RSP_1079, RSP_1080, RSP_1082, RSP_1821, RSP_0661, ?, RSP_0154, RSP_3171, RSP_2846, RSP_2196

Subsystem: Glyoxylate and dicarboxylate metabolism